LIF: pathway-derived functional interactions
Reactome functional interaction network. Organism: Homo sapiens.

LIF acts on [activation] GRB2, SHC1.
LIF is acted on by [expression control] ESR1, ETS1, ETS2.
LIF is functionally linked, without direction, to [same complex, shared input] IL6ST, JAK1, JAK2, LIFR.